# kinesin light chain
KEGG ortholog K10407
Symbol: KLC

## Pathways
- Motor proteins (map04814)
- Alzheimer disease (map05010)
- Parkinson disease (map05012)
- Amyotrophic lateral sclerosis (map05014)
- Huntington disease (map05016)
- Prion disease (map05020)
- Pathways of neurodegeneration - multiple diseases (map05022)
- Salmonella infection (map05132)

## Diseases
- Spastic paraplegia, optic atrophy, and neuropathy (H02114)
- Early-childhood-onset neurodegeneration with retinitis pigmentosa, sensorineural hearing loss, and demyelinating peripheral neuropathy (H02925)

## Functional classification
- KEGG Orthology (KO) > Brite Hierarchies > Protein families: genetic information processing > Messenger RNA biogenesis
- KEGG Orthology (KO) > Brite Hierarchies > Protein families: signaling and cellular processes > Cytoskeleton proteins
- Messenger RNA biogenesis > Eukaryotic type > mRNA surveillance and transport factors > mRNA cycle factors > P-body specific factors
- Cytoskeleton proteins > Eukaryotic cytoskeleton proteins > Microtubules > Tubulin-binding proteins > Kinesins

## Genes in model organisms
- Homo sapiens (human): KLC3, KLC1, KLC2, KLC4
- Mus musculus (house mouse): Klc1, Klc2, Klc3, Klc4
- Drosophila melanogaster (fruit fly): Klc
- Caenorhabditis elegans (nematode): klc-2, klc-1
- Rattus norvegicus (rat): Klc1, Klc3, Klc2, Klc4
- Danio rerio (zebrafish): klc1b, klc1a, klc2, klc3

## Cross-references
- GO: 0003777

## References
- Cabeza-Arvelaiz Y et al. Cloning and genetic characterization of the human kinesin light-chain (KLC) gene. DNA Cell Biol 12:881-92 (1993) PMID:8274221
- Aoyama T et al. Cayman ataxia protein caytaxin is transported by kinesin along neurites through binding to kinesin light chains. J Cell Sci 122:4177-85 (2009) doi:10.1242/jcs.048579
